ATG5: innate immunity interactions
Curated in InnateDB. Organism: Homo sapiens.

ATG16L2 interacts with ATG5 (physical association). two hybrid, PMID 21575909
ATG16L2 physically interacts with ATG5 (physical interaction). pull down, PMID 21575909
ATG5 interacts with ATG16L1 (physical association). affinity chromatography technology, PMID 20562859; anti tag coimmunoprecipitation, epithelial cell, embryonic kidney cell line, PMID 21575909; affinity chromatography technology, PMID 22342342; affinity chromatography technology, PMID 20639872; affinity chromatography technology, PMID 23262492
ATG5 interacts with Wdfy3 (physical association). coimmunoprecipitation, fibroblast, embryonic fibroblast cell line, PMID 20417604
BCL2L1 interacts with ATG5 (physical association). anti bait coimmunoprecipitation, T cell, T-lymphocyte cell line, PMID 16998475
COX5B interacts with ATG5 (physical association). anti tag coimmunoprecipitation, epithelial cell, embryonic kidney cell line, PMID 23308066
Cleavage reaction involving ATG5 and CAPN2 (cleavage reaction; CAPN2 as enzyme, ATG5 as enzyme target). protease assay, PMID 16998475
Cleavage reaction involving CAPN1 and ATG5 (cleavage reaction; CAPN1 as enzyme, ATG5 as enzyme target). protease assay, PMID 16998475
Complex of 3 interactors (physical association). anti tag coimmunoprecipitation, epithelial cell, cervical cancer cell line, PMID 20417604
Complex of 3 interactors (physical association). anti tag coimmunoprecipitation, epithelial cell, cervical cancer cell line, PMID 20639872
Complex of 3 interactors (physical association). anti tag coimmunoprecipitation, epithelial cell, embryonic kidney cell line, PMID 12207896
Complex of 3 interactors (physical interaction). anti tag coimmunoprecipitation, kidney cell line, PMID 17709747
Complex of 4 interactors (covalent binding). comigration in sds page, PMID 16963840
Complex of 4 interactors (physical association). anti tag coimmunoprecipitation, epithelial cell, embryonic kidney cell line, PMID 21575909
Covalent binding of ATG12 and ATG5 (covalent binding). coimmunoprecipitation, epithelial cell, embryonic kidney cell line, PMID 12207896
DDIT3 interacts with ATG5 (physical association; ATG5 dna). chromatin immunoprecipitation assay, epithelial cell, colorectal cancer cell line, PMID 20038797
DDX58 physically interacts with ATG5 (physical interaction). anti tag coimmunoprecipitation, kidney cell line, PMID 17709747; pull down, PMID 17709747
FADD physically interacts with ATG5 (physical interaction). two hybrid, PMID 15778222; pull down, PMID 15778222; anti tag coimmunoprecipitation, kidney cell line, PMID 15778222; coimmunoprecipitation, epithelial cell, cervical cancer cell line, PMID 15778222
IFIH1 physically interacts with ATG5 (physical interaction). anti tag coimmunoprecipitation, kidney cell line, PMID 17709747
MAVS physically interacts with ATG5 (physical interaction). anti tag coimmunoprecipitation, kidney cell line, PMID 17709747
PPHLN1 interacts with ATG5 (physical association). two hybrid, PMID 21575909
TECPR1 interacts with ATG5 (physical association). anti tag coimmunoprecipitation, epithelial cell, embryonic kidney cell line, PMID 20562859; affinity chromatography technology, PMID 20562859; two hybrid, PMID 21575909; affinity chromatography technology, PMID 22342342
TECPR1 physically interacts with ATG5 (physical interaction). pull down, PMID 21575909
WDFY3 interacts with ATG5 (physical association). anti tag coimmunoprecipitation, epithelial cell, cervical cancer cell line, PMID 20417604; coimmunoprecipitation, fibroblast, PMID 20417604; affinity chromatography technology, PMID 20417604
WDFY3 physically interacts with ATG5 (physical interaction). pull down, PMID 20417604